omega-methylsulfinylalkylglucosinolate (cpd37030) in ModelSEED biochemistry

formula C10H18NO10RS3, charge -1; SMILES CS(=O)*CC/C(=N/OS(=O)(=O)[O-])S[C@@H]1O[C@H](CO)[C@@H](O)[C@H](O)[C@H]1O

Synonyms: an omega-(methylsulfinyl)alkyl-glucosinolate

MetaCyc omega-methylsulfinylalkylglucosinolate

Formed in:
- NADPH + O2 + H+ + Omega-methylthio-alkyl-glucosinolates <=> H2O + NADP + omega-methylsulfinylalkylglucosinolate (rxn46515)
Consumed in:
- H2O + O2 + omega-methylsulfinylalkylglucosinolate <=> H+ + methanesulfonate + omega-hydroxyalkyl-glucosinolates (rxn42710, EC 1.14.11.M9)
- O2 + omega-methylsulfinylalkylglucosinolate <=> H+ + methanesulfonate + alkenyl-glucosinolate (rxn43585)